MNXR116597: RXN-10937.c

Reaction: H(+) (MNXM1) + dimethyl sulfide (MNXM444) + 3-hydroxypropanoate (MNXM872) = S,S-dimethyl-beta-propiothetin (MNXM2864) + H2O (WATER)
Mass and charge balanced.
Compounds:
- H(+) (MNXM1; mnx:PROTON), H, charge 1, SMILES [H+]
- dimethyl sulfide (MNXM444; chebi:17437), C2H6S, charge 0, SMILES CSC
- 3-hydroxypropanoate (MNXM872; chebi:16510), C3H5O3, charge -1, SMILES O=C([O-])CCO
- S,S-dimethyl-beta-propiothetin (MNXM2864; chebi:16457), C5H10O2S, charge 0, SMILES C[S+](C)CCC(=O)[O-]
- H2O (WATER; mnx:WATER), H2O, charge 0, SMILES [H]O[H]
EC numbers: 4.4.1; 4.4.1.-

The same reaction in each source database:
- MetaCyc RXN-10937: dimethylsulfoniopropanoate + H2O = H+ + dimethyl sulfide + 3-hydroxypropanoate
- ModelSEED rxn21235 (RXN-10937.c): H2O + DMSP = H+ + Methyl sulfide + Hydracrylic acid
